Regulon: Phr regulon
Species: Thermococcus onnurineus NA1
Database: RegPrecise 3
Biological process: Heat shock response
Regulator family: ArsR
Regulator locus tag: TON_1231
Regulog: Phr - Thermococcales
Regulator type: Transcription factor
Regulation mode: repressor
Size: 11 genes in 8 operons
Method: comparative genomics reconstruction; positions are relative to the first gene's start codon

Regulated operons:
- cas2. Site: GATAATTACTTTATGTTACTAAA at -164 (score 5.2). Genes: cas2 (TON_0320): CRISPR-associated protein Cas2.
- PF1931-PF1932. Site: ATTGGTAACAAAAGGTAACTAAA at -37 (score 5.6). Genes: PF1931 (TON_1740): RecA-superfamily ATPase; PF1932 (TON_1741): Conserved hypothetical protein.
- PF0239. Site: TTTAGTAACAATTCTTTAGAAAA at -35 (score 5.3). Genes: PF0239 (TON_1528): Conserved hypothetical protein.
- PF0015-PF0014. Site: TTTAATAACCTTTAGAAACTAAA at -42 (score 6.1). Genes: PF0015 (TON_1650): Predicted chaperone; PF0014 (TON_1649): Conserved hypothetical protein.
- phr. Site: TTTTCTTACATTAAGTTAGGGAA at -41 (score 5.2). Genes: phr (TON_1231): Heat shock response regulator Phr, ArsR family.
- impD. Site: TTTATTAACCTAACTTAACTAAA at -95 (score 5.5). Genes: impD (TON_0361): Inosine monophosphate dehydrogenase.
- hsp20-vat. Site: TTTAGTTACTACTGGTAACCAAA at -41 (score 5.9). Genes: hsp20 (TON_1113): Small heat shock protein 20; vat (TON_1114): ATPase, AAA+ family.
- PF1291. Site: TTTAGTTAATTTGAGTAAGAAAA at -36 (score 5.3). Genes: PF1291 (TON_0117): Putative metallophosphoesterase.
